Pathway figure: MicroRNAs in the Regulation of Solute Carrier Proteins Behind Xenobiotic and Nutrient Transport in Cells
Paper: MicroRNAs in the Regulation of Solute Carrier Proteins Behind Xenobiotic and Nutrient Transport in Cells. Colleen Yi, et al. Front Mol Biosci. 2022;9:893846. PMC9220936, F2
Candidate Homo sapiens genes, from OCR of the figure and alias matching: SLC2A1, MIR924, SLC7A11, SLC3A2, MTOR, MIR1261

Caption: Many miRNAs have been shown to control the expression of specific SLC transporters critical for nutrient uptake or efflux in cells. The SLC transporters fuel multiple metabolic pathways, such as aminolyses, glycolysis, pentose phosphate pathway, one carbon metabolism, and TCA cycle. Some miRNAs have been identified to directly modulate the posttranscriptional gene expression of SLC transporters, which can impact the supply and homeostasis of nutrients or metabolic building blocks crucial for cell survival and growth. As certain SLC transporters are involved in the influx or efflux of xenobiotic drugs or toxins, the significance of the miRNA-controlled regulation of such SLCs in xenobiotic disposition and pharmacotherapy remains elusive.
